Compound: 9-Fluoro-17-methyl-11-oxotestosterone
KEGG compound C14621
Also called: 9alpha-Fluoro-17beta-hydroxy-17alpha-methylandrost-4-ene-3,11-dione

Properties:
- Formula: C20H27FO3
- Exact mass: 334.1944
- Mol weight: 334.42

Cross-references:
- CAS: 465-69-0
- PubChem: 17395621
- ChEBI: 34510
- J-GLOBAL: J2.788.573J
